HCK (HCK proto-oncogene, Src family tyrosine kinase)
Homo sapiens, iPTMnet

Substrates (phosphorylation sites) (17):
- DOK2 (docking protein 2): Y271 (HPRD); Y299 (HPRD); Y345 (HPRD); PMID 10428862, 16497976, 19901323
- ABL1 (ABL proto-oncogene 1, non-receptor tyrosine kinase): Y70 (neXtProt); PMID 18775435
- RAPGEF1 (Rap guanine nucleotide exchange factor 1): Y504 (HPRD); Y522 (HPRD); Y504 (neXtProt); Y504 (SIGNOR); Y504 (UniProt); PMID 10318861, 12734187, 14551197, 24396067
- STAT5B (signal transducer and activator of transcription 5B): Y699 (UniProt); PMID 12411494
- PRKCD (protein kinase C delta): Y313 (neXtProt); PMID 20190138
- TP73 (tumor protein p73): Y28 (neXtProt); Y28 (UniProt); PMID 17535448
- CSF3R (colony stimulating factor 3 receptor): Y752 (HPRD); Y787 (HPRD); Y779 (HPRD); Y814 (HPRD); PMID 9790917
- HCK (HCK proto-oncogene, Src family tyrosine kinase): Y411 (HPRD); Y51 (HPRD); Y411 (neXtProt); Y51 (neXtProt); Y411 (SIGNOR); Y51 (SIGNOR); Y522 (SIGNOR); Y411 (UniProt); Y51 (UniProt); PMID 11976726, 16497976, 17016520, 19664994, 9407116, 10934191, 10644735, 11896602
- GAB2 (GRB2 associated binding protein 2): Y452 (neXtProt); PMID 17513616
- BCR (BCR activator of RhoGEF and GTPase): Y177 (HPRD); Y177 (UniProt); PMID 12522270, 16497976, 8955135, 9178913, 9407116, 19690332
- PLCG2 (phospholipase C gamma 2): Y753 (HPRD); Y759 (HPRD); PMID 12181444, 15144186, 7682059, 16497976, 19901323
- ELMO1 (engulfment and cell motility 1): Y18 (HPRD); Y216 (HPRD); Y395 (HPRD); Y511 (HPRD); Y720 (HPRD); Y240 (HPRD); Y31 (HPRD); Y18 (neXtProt); Y216 (neXtProt); Y395 (neXtProt); Y511 (neXtProt); Y720 (neXtProt); Y18 (SIGNOR); Y216 (SIGNOR); Y395 (SIGNOR); Y511 (SIGNOR); Y720 (SIGNOR); Y18 (UniProt); Y216 (UniProt); Y395 (UniProt); Y511 (UniProt); Y720 (UniProt); PMID 15952790, 12029088
- CBL (Cbl proto-oncogene): Y731 (HPRD); PMID 10092522, 10799548, 11239464, 11994282, 9890970
- PLCG1 (phospholipase C gamma 1): Y1253 (HPRD); Y771 (HPRD); Y783 (HPRD); PMID 15144186, 17016520, 17389395, 18707149, 20068231, 7682059, 8885868, 16497976, 1689310, 8657103
- STAT3 (signal transducer and activator of transcription 3): Y705 (HPRD); Y704 (HPRD); PMID 10918587, 11294897, 11350938, 11940572, 12244095, 12576423, 12626508, 14551213, 16497976, 17016520, 17389395, 19901323 and 1 more
- WAS (WASP actin nucleation promoting factor): Y291 (HPRD); Y291 (UniProt); PMID 10068673, 12235133, 12769846, 16497976, 18088087, 19901323, 9742969
- ADAM15 (ADAM metallopeptidase domain 15): Y715 (SIGNOR); Y735 (SIGNOR); Y715 (UniProt); Y735 (UniProt); PMID 11741929
